Olfr790 (MGI:MGI:3030624)
GO-CAM causal activity model. Organism: Mus musculus.

Annotated activities:
- Or6c75 acts causally upstream of or within G protein-coupled receptor signaling pathway [PMID 14611657]
- Or6c75 acts causally upstream of or within sensory perception of smell [PMID 14611657]
- Or6c75 has olfactory receptor activity [PMID 14611657]
Other statements:
- Or6c75 (located in membrane) [PMID 14611657]